Type: synthetic organic

Targets:
carboxylesterase 2 [CES2] (inhibitor, inhibition; pIC50 9.9; human; PMID 40396776)
carboxylesterase 2 [CES2] (inhibitor, inhibition; pKi 9.4; human; PMID 40396776)

Ligand: CES2 inhibitor 9d